Carbon fixation in photosynthetic organisms in an organism that the file does not name
Subsystem of OptFlux repository model iMF721, a genome-scale metabolic model of an organism that the file does not name. It holds 2 reactions and 5 genes.
The model file names no subsystems; reactions are grouped by the subsystem or pathway that their identifiers have in BiGG, VMH, KEGG or MetaCyc, so a group may be only a fragment of its pathway.

1. D-Fructose 6-phosphate:D-glyceraldehyde-3-phosphate glycolaldehyde (rxn00785), EC 2.2.1.1
   D-fructose-6-phosphate + Glyceraldehyde3-phosphate ⇌ D-Xylulose5-phosphate + D-Erythrose4-phosphate  (cytosol)
   Genes: PSHAa0671

2. Sedoheptulose 1,7-bisphosphate D-glyceraldehyde-3-phosphate-lyase (rxn01334), EC 4.1.2.13
   Sedoheptulose 1,7-bisphosphate ⇌ Glycerone-phosphate + D-Erythrose4-phosphate  (cytosol)
   Genes: (PSHAa1743) or (PSHAa1093 and PSHAb0548) or (PSHAa0596)

Genes: PSHAa0671, PSHAa1743, PSHAa1093, PSHAb0548, PSHAa0596